UMP biosynthesis via salvage pathway in Burkholderia multivorans (strain ATCC 17616 / 249)

Class: Pyrimidine metabolism

Sub-pathway: UMP from uracil
Step 1 of 1: Uracil phosphoribosyltransferase, gene upp (Bmul_0985), UniProt A9AJK1, EC 2.4.2.9
  UMP + diphosphate = 5-phospho-alpha-D-ribose 1-diphosphate + uracil [RHEA:13017]
  Cofactors: Mg(2+)
  Regulation: Allosterically activated by GTP.
  Function: Catalyzes the conversion of uracil and 5-phospho-alpha-D-ribose 1-diphosphate (PRPP) to UMP and diphosphate.
  Evidence for the pathway: by sequence model
